A KEGG ortholog group

[Reactions catalysed]
* UDP-N-acetyl-alpha-D-glucosamine <=> UDP-N-acetyl-D-mannosamine (R00420)

[Pathways]
* Amino sugar and nucleotide sugar metabolism (map00520)
* O-Antigen nucleotide sugar biosynthesis (map00541)
* Metabolic pathways (map01100)
* Biosynthesis of nucleotide sugars (map01250)
* Two-component system (map02020)
* Biofilm formation - Vibrio cholerae (map05111)

[Modules]
* UDP-ManNAcA biosynthesis, UDP-GlcNAc => UDP-ManNAcA (M01014)

[Functional classification]
* Enzymes > 5. Isomerases > 5.1  Racemases and epimerases > 5.1.3  Acting on carbohydrates and derivatives > 5.1.3.14  this ortholog

The ortholog described above: UDP-N-acetylglucosamine 2-epimerase (non-hydrolysing)
KEGG ortholog K01791
Symbol: wecB
EC: 5.1.3.14

[Genes in model organisms]
* Escherichia coli K-12 MG1655: wecB
* Bacillus subtilis subsp. subtilis 168: mnaA
* Synechocystis sp. PCC 6803: slr0624

[Cross-references]
* COG: COG0381
* GO: 0008761

[References]
* Campbell RE et al. The structure of UDP-N-acetylglucosamine 2-epimerase reveals homology to phosphoglycosyl transferases. Biochemistry 39:14993-5001 (2000) doi:10.1021/bi001627x
